Members of one enzyme class:

- Transferred entry: 3.1.21.4 (type II site-specific deoxyribonuclease)
- Transferred entry: 3.1.21.4 (type II site-specific deoxyribonuclease)
- Transferred entry: 3.1.21.4 (type II site-specific deoxyribonuclease)
- Transferred entry: 3.1.21.4 (type II site-specific deoxyribonuclease)
- Transferred entry: 3.1.21.4 (type II site-specific deoxyribonuclease)
- Transferred entry: 3.1.21.4 (type II site-specific deoxyribonuclease)
- Transferred entry: 3.1.21.4 (type II site-specific deoxyribonuclease)
- Transferred entry: 3.1.21.4 (type II site-specific deoxyribonuclease)
- Transferred entry: 3.1.21.4 (type II site-specific deoxyribonuclease)
- Transferred entry: 3.1.21.4 (type II site-specific deoxyribonuclease)
- Transferred entry: 3.1.21.4 (type II site-specific deoxyribonuclease)
- Transferred entry: 3.1.21.4 (type II site-specific deoxyribonuclease)
- Transferred entry: 3.1.21.4 (type II site-specific deoxyribonuclease)
- Transferred entry: 3.1.21.4 (type II site-specific deoxyribonuclease)
- Transferred entry: 3.1.21.4 (type II site-specific deoxyribonuclease)
- Transferred entry: 3.1.21.4 (type II site-specific deoxyribonuclease)
- Transferred entry: 3.1.21.4 (type II site-specific deoxyribonuclease)
- Transferred entry: 3.1.21.4 (type II site-specific deoxyribonuclease)
- Transferred entry: 3.1.21.4 (type II site-specific deoxyribonuclease)
- Transferred entry: 3.1.21.4 (type II site-specific deoxyribonuclease)
- Transferred entry: 3.1.21.4 (type II site-specific deoxyribonuclease)
- Transferred entry: 3.1.21.4 (type II site-specific deoxyribonuclease)
- Transferred entry: 3.1.21.4 (type II site-specific deoxyribonuclease)
- Transferred entry: 3.1.21.4 (type II site-specific deoxyribonuclease)
- Transferred entry: 3.1.21.4 (type II site-specific deoxyribonuclease)
- Transferred entry: 3.1.21.4 (type II site-specific deoxyribonuclease)
- Transferred entry: 3.1.21.4 (type II site-specific deoxyribonuclease)
- Transferred entry: 3.1.21.4 (type II site-specific deoxyribonuclease)
- Transferred entry: 3.1.21.4 (type II site-specific deoxyribonuclease)
- Transferred entry: 3.1.21.4 (type II site-specific deoxyribonuclease)
- Transferred entry: 3.1.21.4 (type II site-specific deoxyribonuclease)
- Transferred entry: 3.1.21.4 (type II site-specific deoxyribonuclease)
- Transferred entry: 3.1.21.4 (type II site-specific deoxyribonuclease)
- Transferred entry: 3.1.21.4 (type II site-specific deoxyribonuclease)
- Transferred entry: 3.1.21.4 (type II site-specific deoxyribonuclease)
- Transferred entry: 3.1.21.4 (type II site-specific deoxyribonuclease)
- Transferred entry: 3.1.21.4 (type II site-specific deoxyribonuclease)
- Transferred entry: 3.1.21.4 (type II site-specific deoxyribonuclease)
- Transferred entry: 3.1.21.4 (type II site-specific deoxyribonuclease)
- Transferred entry: 3.1.21.4 (type II site-specific deoxyribonuclease)
- Transferred entry: 3.1.21.4 (type II site-specific deoxyribonuclease)
- Transferred entry: 3.1.21.4 (type II site-specific deoxyribonuclease)
- Transferred entry: 3.1.21.4 (type II site-specific deoxyribonuclease)
- Transferred entry: 3.1.21.4 (type II site-specific deoxyribonuclease)
- Transferred entry: 3.1.21.4 (type II site-specific deoxyribonuclease)
- Transferred entry: 3.1.21.4 (type II site-specific deoxyribonuclease)
- Transferred entry: 3.1.21.4 (type II site-specific deoxyribonuclease)
- Transferred entry: 3.1.21.4 (type II site-specific deoxyribonuclease)
- Transferred entry: 3.1.21.4 (type II site-specific deoxyribonuclease)
- Transferred entry: 3.1.21.4 (type II site-specific deoxyribonuclease)
- Transferred entry: 3.1.21.4 (type II site-specific deoxyribonuclease)
- Transferred entry: 3.1.21.4 (type II site-specific deoxyribonuclease)
- Transferred entry: 3.1.21.4 (type II site-specific deoxyribonuclease)
- Transferred entry: 3.1.21.4 (type II site-specific deoxyribonuclease)
- Transferred entry: 3.1.21.4 (type II site-specific deoxyribonuclease)
- Transferred entry: 3.1.21.4 (type II site-specific deoxyribonuclease)
- Transferred entry: 3.1.21.4 (type II site-specific deoxyribonuclease)
- Transferred entry: 3.1.21.4 (type II site-specific deoxyribonuclease)
- Transferred entry: 3.1.21.4 (type II site-specific deoxyribonuclease)

These make up enzyme class EC 3.1.23.-: Hydrolases > Acting on ester bonds > Site specific endodeoxyribonucleases: cleavage is sequence specific.
